Reaction: Leucyl-Valine [side 1] = Leucyl-Valine [side 2]
Mass and charge balanced. Transport between compartments.
Compounds:
- Leucyl-Valine (MNXM744773; biggM:leuval), C11H22N2O3, charge 0, SMILES CC(C)C[C@@H](N)C(=O)N[C@H](C(=O)O)C(C)C

The same reaction in each source database:
- BiGG: Leucyl-Valine [model boundary] = Leucyl-Valine [extracellular]

Names: Exchange of LeuVal

Source identifiers: BiGG EX_leuval_e
MetaNetX MNXR156880
